Organism: Escherichia coli O81 (strain ED1a)

Member: Crotonobetainyl-CoA reductase, gene caiA (ECED1_0038), UniProt B7MNP6, EC 1.3.8.13
  4-(trimethylamino)butanoyl-CoA + oxidized [electron-transfer flavoprotein] + H(+) = crotonobetainyl-CoA + reduced [electron-transfer flavoprotein] [RHEA:51584]
  Cofactors: FAD
  Location: Cytoplasm
  Evidence for the pathway: by sequence model
Member: L-carnitine CoA-transferase, gene caiB (ECED1_0037), UniProt B7MNP5, EC 2.8.3.21
  crotonobetainyl-CoA + (R)-carnitine = crotonobetaine + (R)-carnitinyl-CoA [RHEA:28526]
  4-(trimethylamino)butanoyl-CoA + (R)-carnitine = (R)-carnitinyl-CoA + 4-(trimethylamino)butanoate [RHEA:28418]
  Location: Cytoplasm
  Function: Catalyzes the reversible transfer of the CoA moiety from gamma-butyrobetainyl-CoA to L-carnitine to generate L-carnitinyl-CoA and gamma-butyrobetaine. Is also able to catalyze the reversible transfer of the CoA moiety from gamma-butyrobetainyl-CoA or L-carnitinyl-CoA to crotonobetaine to generate crotonobetainyl-CoA.
  Evidence for the pathway: by sequence model
Member: Crotonobetaine/carnitine--CoA ligase, gene caiC (ECED1_0036), UniProt B7MNP4, EC 6.2.1.48
  4-(trimethylamino)butanoate + ATP + CoA = 4-(trimethylamino)butanoyl-CoA + AMP + diphosphate [RHEA:55960]
  crotonobetaine + ATP + CoA = crotonobetainyl-CoA + AMP + diphosphate [RHEA:30079]
  (R)-carnitine + ATP + CoA = (R)-carnitinyl-CoA + AMP + diphosphate [RHEA:28514]
  Evidence for the pathway: by sequence model
Member: Carnitine operon protein CaiE, gene caiE (ECED1_0034), UniProt B7MNP2
  Function: Overproduction of CaiE stimulates the activity of CaiB and CaiD.
  Evidence for the pathway: by sequence model
Member: L-carnitine/gamma-butyrobetaine antiporter, gene caiT (ECED1_0039), UniProt B7MNP7
  4-(trimethylamino)butanoate(in) + (R)-carnitine(out) = 4-(trimethylamino)butanoate(out) + (R)-carnitine(in) [RHEA:29427]
  Location: Cell inner membrane; Multi-pass membrane protein
  Function: Catalyzes the exchange of L-carnitine for gamma-butyrobetaine.
  Evidence for the pathway: by sequence model
Member: Protein FixA, gene fixA (ECED1_0040), UniProt B7MNP8
  Function: Required for anaerobic carnitine reduction. May bring reductant to CaiA.
  Evidence for the pathway: by sequence model
Member: Protein FixB, gene fixB (ECED1_0041), UniProt B7MNP9
  Function: Required for anaerobic carnitine reduction. May bring reductant to CaiA.
  Evidence for the pathway: by sequence model

Pathway: carnitine metabolism (amine and polyamine metabolism) in Escherichia coli O81 (strain ED1a).
